EC 2.6.1.2: alanine transaminase (BRENDA) (part 3 of 4)
Reaction: L-alanine + 2-oxoglutarate = pyruvate + L-glutamate

Protein in Solanum lycopersicum: tomato, 2 alanine aminotransferases, soluble and Triton X-100 extractable [Rech 1974]
Reaction and mechanism in Solanum lycopersicum: L-alanine + 2-oxoglutarate = pyruvate + L-glutamate (ping pong bi bi mechanism) [Rech 1974]
Substrates and products in Solanum lycopersicum: L-alanine + 2-oxoglutarate <=> pyruvate + L-glutamate (rate of the forward reaction is 4 times higher than the rate of the reverse reaction, no activity with aspartate, glycine, threonine, leucine, methionine, arginine, phenylalanine, tyrosine, tryptophan, glyoxylate and 2-oxo-3-methylvalerate) [Rech 1974]
KM in Solanum lycopersicum: 0.09 mM for pyruvate (pH 7.25, 37°C) [Rech 1974]; 0.28 mM for 2-oxoglutarate (pH 7.25, 37°C) [Rech 1974]; 2.3 mM for glutamate (pH 7.25, 37°C) [Rech 1974]; 2.8 mM for alanine (pH 7.25, 37°C) [Rech 1974]
Specific activity in Solanum lycopersicum: 120 µmol/min/mg [Rech 1974]
Localisation in Solanum lycopersicum: soluble [Rech 1974]
Source tissue in Solanum lycopersicum: fruit [Rech 1974]
Molecular weight in Solanum lycopersicum: 100000 Da (gel filtration) [Rech 1974]
pH optimum in Solanum lycopersicum: 7.3-7.5 [Rech 1974]
pH range in Solanum lycopersicum: 7-7.5 (rapid decrease of activity below pH 7 and above pH 7.5) [Rech 1974]
Temperature optimum in Solanum lycopersicum: 23 °C (assay at) [Rech 1974]; 37 °C (assay at) [Rech 1974]
pH stability in Solanum lycopersicum: 6.5 (strong loss of activity below) [Rech 1974]
Thermal stability in Solanum lycopersicum: 50 °C (quickly inactivated, 100 mM alanine gives slight protection) [Rech 1974]
Stability in Solanum lycopersicum: during the purification procedure the enzyme needs protective substances, i.e. glycerol, 2-mercaptoethanol and alanine [Rech 1974]; uneffected by repeated freezing and thawing [Rech 1974]
Storage in Solanum lycopersicum: -20°C, stable for several months [Rech 1974]
Purification in Solanum lycopersicum: ammonium sulfate, DEAE-Sephadex, Sephadex G-200, partial purification [Rech 1974]

Protein in Mus musculus: studied in [Petlevski 2006, Curry-McCoy 2010]; Gpt (Q8QZR5) [McAllister 2015, McAllister 2013]
Substrates and products in Mus musculus: L-alanine + 2-oxoglutarate -> pyruvate + L-glutamate [Petlevski 2006, Curry-McCoy 2010, McAllister 2013]; pyruvate + L-glutamate -> L-alanine + 2-oxoglutarate [McAllister 2013]
Cofactors in Mus musculus: pyridoxal 5'-phosphate [Petlevski 2006]
Inhibitors (-) in Mus musculus: acarbose (0.1% acarbose fed to diabetic mice induces a decrease of the catalytic activity to 69.6%) [Petlevski 2006]
KM in Mus musculus: 0.1 mM for 2-oxoglutarate (pH 8.0, 20°C) [McAllister 2013]; 12.5 mM for pyruvate (pH 8.0, 20°C) [McAllister 2013]; 13 mM for L-glutamate (pH 8.0, 20°C) [McAllister 2013]; 26.5 mM for L-alanine (pH 8.0, 20°C) [McAllister 2013]
Specific activity in Mus musculus: 372 units/mg [Petlevski 2006]
Expression in Mus musculus: up-regulated (ethanol administration causes a 3-3.5fold increase in serum ALT levels in superoxide dismutase deficient mice compared with their pair-fed controls and with wild-type ethanol-fed mice) [Curry-McCoy 2010]
Localisation in Mus musculus: mitochondrion [McAllister 2013]
Source tissue in Mus musculus: liver [Petlevski 2006]; serum [Curry-McCoy 2010]
Cloning in Mus musculus: expression in Escherichia coli [McAllister 2013]
Application in Mus musculus: agriculture (expression of AlaAT variants from diverse sources and different subcellular locations, in the wild-type Arabidopsis thaliana Col-0 background and alaat1, alaat2 knockout background under various conditions. Both the physical and physiological properties of AlaAT over-expressing transgenic plants demonstrate significant differences between plants expressing the different AlaAT enzymes under different external conditions. Plants over-expressing Mus musculus AlaAT1 and Hordeum vulgare AlaAT constitutively show increased leaf area.Pyrococcus furiosus AlaAT over-expressing cells take-up external leucine and alanine more effectively) [McAllister 2015]
Names used in Mus musculus: ALT [Petlevski 2006, Curry-McCoy 2010]; alanine aminotransferase [Curry-McCoy 2010]; GPT [McAllister 2013]

Protein in Sogatella furcifera: X5DCE6, X5DUP7 (X5DUP7: isoform derived from yeast-like symbionts of Sogatella furcifera) [Fan 2014]
Expression in Sogatella furcifera: enzyme is highly expressed in fifth-instar nymphs, followed by male adults,female adults, third and fourth instars [Fan 2014]; enzyme is highly expressed in male adults, followed by fourth- and first-instar nymphs, and is lowly expressed in fifth-, third-, second-instar nymphs, and in female adults [Fan 2014]
Source tissue in Sogatella furcifera: abdomen (high transcript level) [Fan 2014]; abdomen (broad expression in the head, wings, legs, thorax and abdomen) [Fan 2014]; head (broad expression in the head, wings, legs, thorax and abdomen) [Fan 2014]; only trace amounts of transcripts are detected in the heads, wings, legs and thoraces [Fan 2014]; thorax (broad expression in the head, wings, legs, thorax and abdomen) [Fan 2014]; wing (broad expression in the head, wings, legs, thorax and abdomen) [Fan 2014]
Subunits in Sogatella furcifera: x * 52560, calculated [Fan 2014]; x * 59840, calculated [Fan 2014]
Molecular weight in Sogatella furcifera: 52560 Da (calculated from sequence) [Fan 2014]; 59840 Da (calculated from sequence) [Fan 2014]
pI in Sogatella furcifera: 6.1 (calculated) [Fan 2014]; 8.5 (calculated) [Fan 2014]
Cloning in Sogatella furcifera: expression in Sf9 cells [Fan 2014]
Names used in Sogatella furcifera: alanine aminotransferase 1 [Fan 2014]; YLSs alanine aminotransferase [Fan 2014]

Protein in Camellia sinensis: cultivar Shuchazao [Wang 2020]
Natural substrates and products in Camellia sinensis: L-alanine + 2-oxoglutarate -> pyruvate + L-glutamate [Wang 2020]
Cofactors in Camellia sinensis: pyridoxal 5'-phosphate [Wang 2020]
KM in Camellia sinensis: 0.07 mM for 2-oxoglutarate (at 28°C, pH not specified in the publication) [Wang 2020]; 0.97 mM for L-alanine (at 28°C, pH not specified in the publication) [Wang 2020]
Function in Camellia sinensis: metabolism (the enzyme is essential for the alanine metabolism in tea plants) [Wang 2020]
Expression in Camellia sinensis: up-regulated (the enzyme expression level in photosynthetic tissues increases in response to the shade treatment) [Wang 2020]
Localisation in Camellia sinensis: mitochondrion [Wang 2020]
Source tissue in Camellia sinensis: bud [Wang 2020]; flower [Wang 2020]; leaf (highest activity) [Wang 2020]; root [Wang 2020]; stem [Wang 2020]
Subunits in Camellia sinensis: x * 53000, SDS-PAGE [Wang 2020]
Cloning in Camellia sinensis: expressed in Escherichia coli BL21(DE3) cells [Wang 2020]
Purification in Camellia sinensis: Ni-agarose resin column chromatography [Wang 2020]
Names used in Camellia sinensis: AlaAT2 [Wang 2020]; alanine aminotransferase [Wang 2020]

Protein in Glycine max: studied in [Rocha 2010, Diab 2016]
Natural substrates and products in Glycine max: L-alanine + 2-oxoglutarate <=> pyruvate + L-glutamate [Diab 2016]
Substrates and products in Glycine max: DL-alanine + 2-oxoglutarate -> pyruvate + L-glutamate [Rocha 2010]
Activators (+) in Glycine max: NH4+ (ammonium as nitrogen source induces both gene expression and enzyme activity of AlaAT) [Rocha 2010]
Specific activity in Glycine max: upon waterlogging-induced hypoxia, AlaAT activity increases strongly. Concomitantly, alanine accumulates. During re-oxygenation, AlaAT activity remains high, but the transcript level and the alanine content decreases [Rocha 2010]
Expression in Glycine max: up-regulated (ammonium as nitrogen source induces both gene expression and enzyme activity of AlaAT) [Rocha 2010]; up-regulated (enzyme activity, gene expression, or both increase in the roots of waterlogged plants) [Diab 2016]
Localisation in Glycine max: mitochondrion [Diab 2016]
Source tissue in Glycine max: root (highest expression found. Under normal conditions: lowest activity) [Rocha 2010]; root nodule (highest expression found) [Rocha 2010]; seedling [Diab 2016]
pH optimum in Glycine max: 7.5 (assay at) [Rocha 2010]
Temperature optimum in Glycine max: 30 °C (assay at) [Rocha 2010]
Names used in Glycine max: alanine aminotransferase [Rocha 2010, Diab 2016]; GmAlaAT [Rocha 2010]; AlaAT [Diab 2016]

Protein in Trichoderma viride: soil fungus [Eze 1980]
Substrates and products in Trichoderma viride: DL-alanine + 2-oxoglutarate -> pyruvate + L-glutamate [Eze 1980]; glycine + 2-oxoglutarate -> glyoxylate + glutamate (24% of activity with DL-alanine) [Eze 1980]; L-alanine + 2-oxoglutarate -> pyruvate + L-glutamate [Eze 1980]; L-methionine + 2-oxoglutarate -> 4-methylsulfanyl-2-oxobutanoate + L-glutamate (75% of activity with DL-alanine) [Eze 1980]; serine + 2-oxoglutarate -> 3-hydroxy-2-oxopropanoate + glutamate (22% of activity with DL-alanine) [Eze 1980]; tyrosine + 2-oxoglutarate -> 3-(4-hydroxyphenyl)-2-oxopropanoate + glutamate (36.5% of activity with DL-alanine) [Eze 1980]
Inhibitors (-) in Trichoderma viride: Hg2+ (93% inhibition) [Eze 1980]; succinate (competitive inhibitor) [Eze 1980]
Ki in Trichoderma viride: 17 mM for succinate (pH 8.6, 37°C) [Eze 1980]
KM in Trichoderma viride: 1.85 mM for 2-oxoglutarate (pH 8.6, 37°C) [Eze 1980]; 8.3 mM for DL-alanine (pH 8.6, 37°C) [Eze 1980]
Source tissue in Trichoderma viride: mycelium [Eze 1980]
pH optimum in Trichoderma viride: 8.6 [Eze 1980]
Purification in Trichoderma viride: partial [Eze 1980]

Protein in Clarias batrachus: studied in [Srivastava 2004]
Substrates and products in Clarias batrachus: L-alanine + 2-oxoglutarate -> pyruvate + L-glutamate [Srivastava 2004]
Inhibitors (-) in Clarias batrachus: Aminooxyacetate (competitive to L-alanine, uncompetitive to 2-oxoglutarate) [Srivastava 2004]
Ki in Clarias batrachus: 0.00064 mM for Aminooxyacetate (pH 7.4, 25°C) [Srivastava 2004]
KM in Clarias batrachus: 0.29 mM for 2-oxoglutarate (pH 7.4, 25°C) [Srivastava 2004]; 18.5 mM for L-alanine (pH 7.4, 25°C) [Srivastava 2004]
Specific activity in Clarias batrachus: 89.5 µmol/min/mg (pH 7.4, 25°C) [Srivastava 2004]
Localisation in Clarias batrachus: cytosol [Srivastava 2004]
Source tissue in Clarias batrachus: liver [Srivastava 2004]
Subunits in Clarias batrachus: x * 54000 + x * 56000, SDS-PAGE [Srivastava 2004]
Molecular weight in Clarias batrachus: 54000 Da (x * 54000 + x * 56000, SDS-PAGE) [Srivastava 2004]; 56000 Da (x * 54000 + x * 56000, SDS-PAGE) [Srivastava 2004]
pH optimum in Clarias batrachus: 7.5 [Srivastava 2004]
Names used in Clarias batrachus: c-AAT [Srivastava 2004]

Protein in Labeo rohita: studied in [Srivastava 2004]
Substrates and products in Labeo rohita: L-alanine + 2-oxoglutarate -> pyruvate + L-glutamate [Srivastava 2004]
Inhibitors (-) in Labeo rohita: Aminooxyacetate (competitive to L-alanine, uncompetitive to 2-oxoglutarate) [Srivastava 2004]
Ki in Labeo rohita: 0.00034 mM for Aminooxyacetate (pH 7.4, 25°C) [Srivastava 2004]
KM in Labeo rohita: 0.33 mM for 2-oxoglutarate (pH 7.4, 25°C) [Srivastava 2004]; 23.55 mM for L-alanine (pH 7.4, 25°C) [Srivastava 2004]
Specific activity in Labeo rohita: 50 µmol/min/mg (pH 7.4, 25°C) [Srivastava 2004]
Localisation in Labeo rohita: cytosol [Srivastava 2004]
Source tissue in Labeo rohita: liver [Srivastava 2004]
Subunits in Labeo rohita: x * 54000 + x * 56000, SDS-PAGE [Srivastava 2004]
Molecular weight in Labeo rohita: 54000 Da (x * 54000 + x * 56000, SDS-PAGE) [Srivastava 2004]; 56000 Da (x * 54000 + x * 56000, SDS-PAGE) [Srivastava 2004]
pH optimum in Labeo rohita: 7.5 [Srivastava 2004]
Names used in Labeo rohita: c-AAT [Srivastava 2004]

Protein in Pseudomonas aeruginosa: studied in [Ingram 2006]; encoded in the dadRAX locus [Chou 2008]
Natural substrates and products in Pseudomonas aeruginosa: L-alanine + 2-oxoglutarate -> pyruvate + L-glutamate [Ingram 2006]; the acetylpolyamine amidohydrolase regulator alanine transaminase and racemase coupled with SpuC, the major putrescine-pyruvate transaminase, are key components to maintaining alanine homeostasis. The alanine-pyruvate cycle is indispensable for polyamine utilization, corresponding mutant strains are severely hampered in polyamine utilization, overview [Chou 2008]
Substrates and products in Pseudomonas aeruginosa: L-erythrulose + ? -> 2-amino-1,3,4-butanetriol + ? [Ingram 2006]; L-methylbenzylamine + 2-oxoglutarate -> ? [Ingram 2006]; phenylserine, phenylaminopropanol, phenylaminopropandiol, ethylbenzylamine, and phenylglycinol are not accepted as substrates [Ingram 2006]
Cofactors in Pseudomonas aeruginosa: pyridoxal 5'-phosphate (2 mM, required) [Ingram 2006]
Variants in Pseudomonas aeruginosa: a mutant strain is severely hampered in polyamine utilization, overview [Chou 2008]
pH optimum in Pseudomonas aeruginosa: 7 [Ingram 2006]
Cloning in Pseudomonas aeruginosa: expressed in Escherichia coli strain BL21gold(DE3) [Ingram 2006]
Names used in Pseudomonas aeruginosa: beta-A:P TAm [Ingram 2006]; beta-alanine: pyruvate transaminase [Ingram 2006]; alanine transaminase [Chou 2008]

Protein in Panicum miliaceum: studied in [Son 1991]
Substrates and products in Panicum miliaceum: L-alanine + 2-oxoglutarate <=> pyruvate + L-glutamate [Son 1991]
KM in Panicum miliaceum: 0.15 mM for 2-oxoglutarate (pH 7.5, 25°C) [Son 1991]; 0.33 mM for pyruvate (pH 7.5, 25°C) [Son 1991]; 5 mM for glutamate (pH 7.5, 25°C) [Son 1991]; 6.67 mM for alanine (pH 7.5, 25°C) [Son 1991]
Specific activity in Panicum miliaceum: 387.9 µmol/min/mg [Son 1991]
Source tissue in Panicum miliaceum: leaf [Son 1991]
Subunits in Panicum miliaceum: dimer (2 * 50000, SDS-PAGE) [Son 1991]
Molecular weight in Panicum miliaceum: 50000 Da (2 * 50000, SDS-PAGE) [Son 1991]; 102000 Da (gel filtration) [Son 1991]
pH optimum in Panicum miliaceum: 6.5-7.5 (forward and reverse reaction) [Son 1991]
Purification in Panicum miliaceum: 2 minor forms: AlaAT-1, AlaAT-3, 1 major form, AlaAT-2, ammonium sulfate, DEAE-cellulose, Sephacryl S-200, phenyl-Sepharose [Son 1991]

Protein in Halalkalibacterium halodurans: studied in [Duff 2012]
Substrates and products in Halalkalibacterium halodurans: L-alanine + 2-oxoglutarate <=> pyruvate + L-glutamate [Duff 2012]
Cofactors in Halalkalibacterium halodurans: pyridoxal 5'-phosphate [Duff 2012]
KM in Halalkalibacterium halodurans: 0.08 mM for pyruvate (25°C, pH 8.0) [Duff 2012]; 0.32 mM for 2-oxoglutarate (25°C, pH 8.0) [Duff 2012]; 0.44 mM for L-glutamate (25°C, pH 8.0) [Duff 2012]; 5.15 mM for L-alanine (25°C, pH 8.0) [Duff 2012]
kcat in Halalkalibacterium halodurans: 1.25 s-1 for L-alanine (cofactor: 2-oxoglutarate, 25°C, pH 8.0) [Duff 2012]; 1.25 s-1 for 2-oxoglutarate (cofactor: L-alanine, 25°C, pH 8.0) [Duff 2012]; 2.8 s-1 for pyruvate (cofactor: L-glutamate, 25°C, pH 8.0) [Duff 2012]; 2.8 s-1 for L-glutamate (cofactor: pyruvate, 25°C, pH 8.0) [Duff 2012]
Cloning in Halalkalibacterium halodurans: expressed in Escherichia coli as a His-tagged fusion protein [Duff 2012]
Names used in Halalkalibacterium halodurans: Bh D-AlaAT [Duff 2012]

Protein in Oryza sativa: studied in [Duff 2012]
Substrates and products in Oryza sativa: L-alanine + 2-oxoglutarate <=> pyruvate + L-glutamate [Duff 2012]
Cofactors in Oryza sativa: pyridoxal 5'-phosphate [Duff 2012]
KM in Oryza sativa: 0.11 mM for pyruvate (25°C, pH 8.0) [Duff 2012]; 0.25 mM for 2-oxoglutarate (25°C, pH 8.0) [Duff 2012]; 0.4 mM for L-alanine (25°C, pH 8.0) [Duff 2012]; 0.68 mM for L-glutamate (25°C, pH 8.0) [Duff 2012]
kcat in Oryza sativa: 4.98 s-1 for L-alanine (cofactor: 2-oxoglutarate, 25°C, pH 8.0) [Duff 2012]; 4.98 s-1 for 2-oxoglutarate (cofactor: L-alanine, 25°C, pH 8.0) [Duff 2012]; 6.86 s-1 for pyruvate (cofactor: L-glutamate, 25°C, pH 8.0) [Duff 2012]; 6.86 s-1 for L-glutamate (cofactor: pyruvate, 25°C, pH 8.0) [Duff 2012]
Cloning in Oryza sativa: expressed in Escherichia coli as a His-tagged fusion protein [Duff 2012]
Names used in Oryza sativa: OsAlaAT [Duff 2012]

Protein in Pseudomonas putida: studied in [Duff 2012]
Substrates and products in Pseudomonas putida: L-alanine + 2-oxoglutarate <=> pyruvate + L-glutamate [Duff 2012]
Cofactors in Pseudomonas putida: pyridoxal 5'-phosphate [Duff 2012]
KM in Pseudomonas putida: 0.05 mM for 2-oxoglutarate (25°C, pH 8.0) [Duff 2012]; 0.2 mM for pyruvate (25°C, pH 8.0) [Duff 2012]; 0.21 mM for L-alanine (25°C, pH 8.0) [Duff 2012]; 0.57 mM for L-glutamate (25°C, pH 8.0) [Duff 2012]
kcat in Pseudomonas putida: 0.08 s-1 for L-alanine (cofactor: 2-oxoglutarate, 25°C, pH 8.0) [Duff 2012]; 0.08 s-1 for 2-oxoglutarate (cofactor: L-alanine, 25°C, pH 8.0) [Duff 2012]; 0.17 s-1 for pyruvate (cofactor: L-glutamate, 25°C, pH 8.0) [Duff 2012]; 0.17 s-1 for L-glutamate (cofactor: pyruvate, 25°C, pH 8.0) [Duff 2012]
Cloning in Pseudomonas putida: expressed in Escherichia coli as a His-tagged fusion protein [Duff 2012]
Names used in Pseudomonas putida: Pp beta-AlaAT [Duff 2012]

Protein in Rhodopseudomonas palustris: studied in [Duff 2012]
Substrates and products in Rhodopseudomonas palustris: L-alanine + 2-oxoglutarate <=> pyruvate + L-glutamate [Duff 2012]
Cofactors in Rhodopseudomonas palustris: pyridoxal 5'-phosphate [Duff 2012]
KM in Rhodopseudomonas palustris: 0.08 mM for pyruvate (25°C, pH 8.0) [Duff 2012]; 0.2 mM for 2-oxoglutarate (25°C, pH 8.0) [Duff 2012]; 0.2 mM for L-glutamate (25°C, pH 8.0) [Duff 2012]; 1.5-2 mM for L-alanine (25°C, pH 8.0) [Duff 2012]
kcat in Rhodopseudomonas palustris: 0.38 s-1 for L-alanine (cofactor: 2-oxoglutarate, 25°C, pH 8.0) [Duff 2012]; 0.38 s-1 for 2-oxoglutarate (cofactor: L-alanine, 25°C, pH 8.0) [Duff 2012]; 3.06 s-1 for pyruvate (cofactor: L-glutamate, 25°C, pH 8.0) [Duff 2012]; 3.06 s-1 for L-glutamate (cofactor: pyruvate, 25°C, pH 8.0) [Duff 2012]
Cloning in Rhodopseudomonas palustris: expressed in Escherichia coli as a His-tagged fusion protein [Duff 2012]
Names used in Rhodopseudomonas palustris: Rp D-AlaAT [Duff 2012]

Protein in Kluyveromyces lactis: studied in [Escalera-Fanjul 2017]
Natural substrates and products in Kluyveromyces lactis: L-alanine + 2-oxoglutarate -> pyruvate + L-glutamate [Escalera-Fanjul 2017]
Cofactors in Kluyveromyces lactis: pyridoxal 5'-phosphate [Escalera-Fanjul 2017]
KM in Kluyveromyces lactis: 0.92 mM for 2-oxoglutarate (pH and temperature not specified in the publication) [Escalera-Fanjul 2017]; 17.25 mM for L-alanine (pH and temperature not specified in the publication) [Escalera-Fanjul 2017]
kcat in Kluyveromyces lactis: 203 s-1 for L-alanine (pH and temperature not specified in the publication) [Escalera-Fanjul 2017]
Subunits in Kluyveromyces lactis: homodimer (2 * 50000, SDS-PAGE) [Escalera-Fanjul 2017]; homodimer (2 * 59230, calculated from amino acid sequence) [Escalera-Fanjul 2017]
Molecular weight in Kluyveromyces lactis: 135900 Da (dynamic light scattering) [Escalera-Fanjul 2017]
pH optimum in Kluyveromyces lactis: 7 [Escalera-Fanjul 2017]
Cloning in Kluyveromyces lactis: expressed in Escherichia coli Rosetta2 (DE3) cells [Escalera-Fanjul 2017]
Purification in Kluyveromyces lactis: Ni-NTA agarose column chromatography [Escalera-Fanjul 2017]
Names used in Kluyveromyces lactis: ALT1 [Escalera-Fanjul 2017]

Protein in Capsicum annuum: cultivar Bugang [Kim 2005]
Substrates and products in Capsicum annuum: L-alanine + 2-oxoglutarate -> pyruvate + L-glutamate [Kim 2005]
Source tissue in Capsicum annuum: flower [Kim 2005]; fruit [Kim 2005]; leaf [Kim 2005]; root [Kim 2005]
Molecular weight in Capsicum annuum: 53000 Da (enzyme containing a His- and a T5-tag, SDS-PAGE) [Kim 2005]
Cloning in Capsicum annuum: expressed in Escherichia coli BL21 cells [Kim 2005]
Purification in Capsicum annuum: Ni2+-NTA agarose resin chromatography and Poly-Prep mini-column chromatography [Kim 2005]
Names used in Capsicum annuum: AKT [Kim 2005]; AlaAT1 [Kim 2005]; alanine: 2-oxoglutarate aminotransferase [Kim 2005]

Protein in Schistocerca gregaria: studied in [Mane 1977]
Substrates and products in Schistocerca gregaria: L-alanine + 2-oxoglutarate -> pyruvate + L-glutamate [Mane 1977]
Inhibitors (-) in Schistocerca gregaria: hydroxylamine [Mane 1977]; p-chloromercuribenzoate [Mane 1977]; phenylhydrazine [Mane 1977]
KM in Schistocerca gregaria: 1.6 mM for 2-oxoglutarate [Mane 1977]; 19.05 mM for L-alanine [Mane 1977]
Localisation in Schistocerca gregaria: mitochondrion [Mane 1977]
Source tissue in Schistocerca gregaria: flight muscle [Mane 1977]
pH optimum in Schistocerca gregaria: 7.4 (in phosphate buffer) [Mane 1977]; 8.3 (in borate buffer) [Mane 1977]

Protein in Lagenorhynchus obliquidens: dolphin [Owen 1974]
Substrates and products in Lagenorhynchus obliquidens: L-alanine + 2-oxoglutarate -> pyruvate + L-glutamate [Owen 1974]
KM in Lagenorhynchus obliquidens: 0.45 mM for 2-oxoglutarate (pH 7.3, 37°C) [Owen 1974]; 0.87 mM for pyruvate (pH 7.3, 37°C) [Owen 1974]; 8.2 mM for L-alanine (pH 7.3, 37°C) [Owen 1974]; 15 mM for glutamate (pH 7.3, 37°C) [Owen 1974]
Specific activity in Lagenorhynchus obliquidens: 35.5 µmol/min/mg [Owen 1974]
Source tissue in Lagenorhynchus obliquidens: muscle [Owen 1974]
pH optimum in Lagenorhynchus obliquidens: 7.2-7.8 [Owen 1974]
pH range in Lagenorhynchus obliquidens: 6.3-7.8 (approx. 40% of maximal activity at pH 6.3, 75% of maximal activity at pH 6.8) [Owen 1974]
Temperature optimum in Lagenorhynchus obliquidens: 37 °C (assay at) [Owen 1974]

Protein in Branchiostoma belcheri: studied in [Lun 2006]
Substrates and products in Branchiostoma belcheri: L-alanine + 2-oxoglutarate <=> pyruvate + L-glutamate [Lun 2006]
Cofactors in Branchiostoma belcheri: pyridoxal 5'-phosphate (dependent) [Lun 2006]
Source tissue in Branchiostoma belcheri: diverticulum [Lun 2006]; humoral fluid [Lun 2006]; ovary [Lun 2006]; testis [Lun 2006]
Molecular weight in Branchiostoma belcheri: 101000 Da (SDS-PAGE) [Lun 2006]
Names used in Branchiostoma belcheri: AAT [Lun 2006]; formerly known as glutamate pyruvate transaminase (GPT) [Lun 2006]

Protein in Bombyx mori: studied in [Nakamura 1986]
Substrates and products in Bombyx mori: L-alanine + 2-oxoglutarate -> pyruvate + L-glutamate [Nakamura 1986]
Inhibitors (-) in Bombyx mori: hydroxylamine (activity recovered by pyridoxal 5'-phosphate) [Nakamura 1986]; p-chloromercuribenzoate (reactivation by dithiothreitol) [Nakamura 1986]
KM in Bombyx mori: 0.23 mM for 2-oxoglutarate [Nakamura 1986]; 6.2 mM for alanine [Nakamura 1986]
Source tissue in Bombyx mori: midgut [Nakamura 1986]
Molecular weight in Bombyx mori: 69000 Da [Nakamura 1986]
pH optimum in Bombyx mori: 7.6 [Nakamura 1986]

Protein in Ruditapes philippinarum: mollusca: bivalvia [Blasco 1999]
Substrates and products in Ruditapes philippinarum: L-alanine + 2-oxoglutarate -> pyruvate + L-glutamate [Blasco 1999]
Inhibitors (-) in Ruditapes philippinarum: Cd2+ (0.2 mM, 39% inhibition of alanine aminotransferase activity measured in soft body and gills, 0.6 mM, 46% inhibition) [Blasco 1999]; Cu2+ (inhibition of alanine aminotransferase activity in gills) [Blasco 1999]; Pb2+ (0.7 mM, 58% inhibition of alanine aminotransferase activity measured in soft body, 0.35 mM, 32% inhibition) [Blasco 1999]
Source tissue in Ruditapes philippinarum: digestive gland [Blasco 1999]; foot [Blasco 1999]; gill [Blasco 1999]; soft body part [Blasco 1999]

Protein in Oncorhynchus keta: six isoforms with different pH-optima [Samsonova 2003]
Source tissue in Oncorhynchus keta: egg (three isoforms with different pH-optima) [Samsonova 2003]; larva (highest activity, two isoforms with different pH-optima) [Samsonova 2003]
pH optimum in Oncorhynchus keta: 7 (isoform in eggs, and larva) [Samsonova 2003]; 7.4 (isoform in eggs) [Samsonova 2003]; 7.6 (isoform in larvae) [Samsonova 2003]; 7.8 (isoform in eggs) [Samsonova 2003]; 8 (isoform in larvae) [Samsonova 2003]; 8.2 (isoform in eggs) [Samsonova 2003]

Protein in Hydrogenobacter thermophilus: studied in [Kameya 2010]
Substrates and products in Hydrogenobacter thermophilus: L-alanine + glyoxylate => pyruvate + L-glycine [Kameya 2010]
KM in Hydrogenobacter thermophilus: 0.9 mM for glyoxylate (pH and temperature not specified in the publication) [Kameya 2010]; 8.1 mM for L-alanine (pH and temperature not specified in the publication) [Kameya 2010]
Molecular weight in Hydrogenobacter thermophilus: 45000 Da (SDS-PAGE) [Kameya 2010]; 69000 Da (gel filtration, 1.5fold larger than single peptide mass, indicating that the enzyme is a monomer or homodimer) [Kameya 2010]
pH range in Hydrogenobacter thermophilus: 7.9-8.4 (highest activity) [Kameya 2010]
Purification in Hydrogenobacter thermophilus: using a DE52 column, butyl-Toyopearl column, DEAE-Toyopearl column, CHT ceramic hydroxyapatite column and MonoQ column [Kameya 2010]
Names used in Hydrogenobacter thermophilus: AT3 [Kameya 2010]

Protein in Taraxacum brevicorniculatum: bifunctional cystine C-S lyase, EC 4.4.1.8, and alanine aminotransferase [Munt 2013]
Substrates and products in Taraxacum brevicorniculatum: L-alanine + 2-oxoglutarate -> pyruvate + L-glutamate [Munt 2013]; enzyme displays both cystine C-S lyase activity, EC 4.4.1.8, and alanine aminotransferase activity. No in vitro tyrosine aminotransferase activity is detetced [Munt 2013]
Function in Taraxacum brevicorniculatum: physiological function (RNAi knockdown of the enzyme has no effect on phenotype) [Munt 2013]
Localisation in Taraxacum brevicorniculatum: cytosol [Munt 2013]
Source tissue in Taraxacum brevicorniculatum: expressed in all plant tissues, with relatively low levels in the latex and pedicel [Munt 2013]
Subunits in Taraxacum brevicorniculatum: x * 46127, calculated [Munt 2013]
Molecular weight in Taraxacum brevicorniculatum: 46127 Da [Munt 2013]
pI in Taraxacum brevicorniculatum: 6 (calculated) [Munt 2013]

Protein in Leptosphaeria michotii: fungi [Abou-Zeid 1991]
Substrates and products in Leptosphaeria michotii: L-alanine + 2-oxoglutarate -> pyruvate + L-glutamate (no activity with L-aspartate, cysteine sulfinate, 2-aminobutanoate and cyclic amino acids) [Abou-Zeid 1991]
KM in Leptosphaeria michotii: 0.2 mM for 2-oxoglutarate [Abou-Zeid 1991]; 6.85 mM for L-alanine [Abou-Zeid 1991]
Specific activity in Leptosphaeria michotii: 360 µmol/min/mg [Abou-Zeid 1991]
Subunits in Leptosphaeria michotii: dimer [Abou-Zeid 1991]
Molecular weight in Leptosphaeria michotii: 110000 Da [Abou-Zeid 1991]
pH optimum in Leptosphaeria michotii: 7.5 [Abou-Zeid 1991]

References:
[Abou-Zeid 1991] Abou-Zeid, A.M.; Jerebzoff, S.; Jerebzoff-Quintin, S. Alanine aminotransferase in Leptosphaeria michotii. Isolation, properties and cyclic variations of its activity in relation to polypeptide level (1991), Physiol. Plant., 82, 401-408.
[Nakamura 1986] Nakamura, M.; Horie, Y. Partial purification and properties of alanine and aspartate aminotransferases in the midgut of the silkworm, Bombyx mori (Lepidoptera:Bombycidae) (1986), Appl. Entomol. Zool., 21, 236-243.
[Mane 1977] Mane, S.D.; Mehrotra, K.N. Alanine aminotransferase: properties and distribution in the desert locust, Schistocerca gregaria (1977), Insect Biochem., 7, 419-426.
[Owen 1974] Owen, T.G.; Hochachka, P.W. Purification and properties of dolphin muscle aspartate and alanine transaminases and thier possible roles in the energy metabolism of diving mammals (1974), Biochem. J., 143, 541-553.
[Eze 1980] Eze, L.C.; Echetebu, C.O. Some properties of aspartate and alanine aminotransferases from Trichoderma virie (1980), J. Gen. Microbiol., 120, 523-527.
[Rech 1974] Rech, J.; Crouzet, J. Partial purification and initial studies of the tomato L-alanine:2-oxoglutarate aminotransferase (1974), Biochim. Biophys. Acta, 350, 392-399.
[Son 1991] Son, D.; Jo, J.; Sugiyama, T. Purification and characterization of alanine aminotransferase from Panicum miliaceum leaves (1991), Arch. Biochem. Biophys., 289, 262-266.
[Blasco 1999] Blasco, J.; Puppo, J. Effect of heavy metals (Cu, Cd and Pb) on aspartate and alanine aminotransferase in Ruditapes philippinarum (Mollusca: Bivalvia) (1999), Comp. Biochem. Physiol. C, 122, 253-263.
[Samsonova 2003] Samsonova, M.V.; Min'kova, N.O.; Lapteva, T.I.; Mikodina, E.V.; Filippovich, Y.B. Aspartate and alanine aminotransferases in early development of the keta (2003), Russ. J. Dev. Biol., 34, 14-18.
[Srivastava 2004] Srivastava, A.S.; Oohara, I.; Suzuki, T.; Shenouda, S.; Singh, S.N.; Chauhan, D.P.; Carrier, E. Purification and properties of cytosolic alanine aminotransferase from the liver of two freshwater fish, Clarias batrachus and Labeo rohita (2004), Comp. Biochem. Physiol. B, 137, 197-207.
[Petlevski 2006] Petlevski, R.; Hadzija, M.; Bajalo, J.L.; Juretic, D. Effect of acarbose on alanine aminotransferase and aspartate aminotransferase activities in the liver of control and diabetic CBA mice (2006), Acta Pharm., 56, 87-93.
[Ingram 2006] Ingram, C.U.; Bommer, M.; Smith, M.E.; Dalby, P.A.; Ward, J.M.; Hailes, H.C.; Lye, G.J. One-pot synthesis of amino-alcohols using a de-novo transketolase and beta-alanine:pyruvate transaminase pathway in Escherichia coli (2006), Biotechnol. Bioeng., 96, 559-569.
[Lun 2006] Lun, L.M.; Zhang, S.C.; Liang, Y.J. Alanine aminotransferase in Amphioxus: Presence, localization and up-regulation after acute lipopolysaccharide exposure (2006), J. Biochem. Mol. Biol., 39, 511-515.
[Kim 2005] Kim, K.J.; Park, C.J.; An, J.M.; Ham, B.K.; Lee, B.J.; Paek, K.H. CaAlaAT1 catalyzes the alanine: 2-oxoglutarate aminotransferase reaction during the resistance response against Tobacco mosaic virus in hot pepper (2005), Planta, 221, 857-867.
[Chou 2008] Chou, H.T.; Kwon, D.H.; Hegazy, M.; Lu, C.D. Transcriptome analysis of agmatine and putrescine catabolism in Pseudomonas aeruginosa PAO1 (2008), J. Bacteriol., 190, 1966-1975.
[Curry-McCoy 2010] Curry-McCoy, T.V.; Osna, N.A.; Nanji, A.A.; Donohue, T.M. Chronic ethanol consumption results in atypical liver injury in copper/zinc superoxide dismutase deficient mice (2010), Alcohol. Clin. Exp. Res., 34, 251-261.
[Kameya 2010] Kameya, M.; Arai, H.; Ishii, M.; Igarashi, Y. Purification of three aminotransferases from Hydrogenobacter thermophilus TK-6 - novel types of alanine or glycine aminotransferase (2010), FEBS J., 277, 1876-1885.
[Rocha 2010] Rocha, M.; Sodek, L.; Licausi, F.; Hameed, M.W.; Dornelas, M.C.; van Dongen, J.T. Analysis of alanine aminotransferase in various organs of soybean (Glycine max) and in dependence of different nitrogen fertilisers during hypoxic stress (2010), Amino Acids, 39, 1043-1053.
[Duff 2012] Duff, S.M.; Rydel, T.J.; McClerren, A.L.; Zhang, W.; Li, J.Y.; Sturman, E.J.; Halls, C.; Chen, S.; Zeng, J.; Peng, J.; Kretzler, C.N.; Evdokimov, A. The enzymology of alanine aminotransferase (AlaAT) isoforms from Hordeum vulgare and other organisms, and the HvAlaAT crystal structure (2012), Arch. Biochem. Biophys., 528, 90-101.
[Fan 2014] Fan, J.; Wan, P.; Fu, Q.; Li, N.; Mu, L.; Li, G. Molecular cloning and characterization of two alanine aminotransferase genes in the white-backed planthopper Sogatella furcifera (2014), J. Asia Pac. Entomol., 17, 355-361.
[Munt 2013] Munt, O.; Prüfer, D.; Schulze Gronover, C. A novel C-S lyase from the latex-producing plant Taraxacum brevicorniculatum displays alanine aminotransferase and l-cystine lyase activity (2013), J. Plant Physiol., 170, 33-40.
[McAllister 2015] McAllister, C.H.; Good, A.G. Alanine aminotransferase variants conferring diverse NUE phenotypes in Arabidopsis thaliana (2015), PLoS ONE, 10, e0121830.
[McAllister 2013] McAllister, C.H.; Facette, M.; Holt, A.; Good, A.G. Analysis of the enzymatic properties of a broad family of alanine aminotransferases (2013), PLoS ONE, 8, e55032.
[Escalera-Fanjul 2017] Escalera-Fanjul, X.; Campero-Basaldua, C.; Colon, M.; Gonzalez, J.; Marquez, D.; Gonzalez, A. Evolutionary diversification of alanine transaminases in yeast Catabolic specialization and biosynthetic redundancy (2017), Front. Microbiol., 8, 1150 .
[Wang 2020] Wang, J.; Chen, W.; Li, Y.; Zhao, X.; Xiang, Q.; Li, M. Identification and partial characterization of an alanine aminotransferase gene CsAlaAT2 in response to shade in tea (Camellia sinensis) (2020), J. Plant Biol., 64, 23-33 .
[Diab 2016] Diab, H.; Limami, A. Reconfiguration of N metabolism upon hypoxia stress and recovery Roles of alanine aminotransferase (AlaAt) and glutamate dehydrogenase (GDH) (2016), Plants (Basel), 5, 345-367 .